# zinc finger homeobox protein 2
KEGG ortholog K23560
Symbol: ZEB2

[Pathways]
* MicroRNAs in cancer (map05206)

[Diseases]
* Mowat-Wilson syndrome (H00908)

[Functional classification]
* KEGG Orthology (KO) > Brite Hierarchies > Protein families: genetic information processing > Transcription factors
* Transcription factors > Eukaryotic type > Helix-turn-helix > Homeo domain ZF

[Genes in model organisms]
* Homo sapiens (human): ZEB2
* Mus musculus (house mouse): Zeb2
* Drosophila melanogaster (fruit fly): zfh1
* Caenorhabditis elegans (nematode): zag-1
* Rattus norvegicus (rat): Zeb2
* Danio rerio (zebrafish): zeb2a, 141386403, zeb2b

[References]
* Long J et al. Pc2-mediated sumoylation of Smad-interacting protein 1 attenuates transcriptional repression of E-cadherin. J Biol Chem 280:35477-89 (2005) doi:10.1074/jbc.M504477200
